Rer1: innate immunity interactions
Curated in InnateDB. Organism: Mus musculus.

- Complex of 291 interactors (physical association; G3bp1 rna, Mug1 rna, Sepsecs rna, Kif24 rna, Rtn3 rna, Tmem210 rna, Bpifb5 rna, Bcas1 rna, Mamld1 rna, 4933411K16Rik rna, Mfge8 rna, Tead3 rna, Cope rna, P4htm rna, Dnttip1 rna, Rab11fip2 rna, Dnajc10 rna, Src rna, Fbxo28 rna, Fstl4 rna, Mrpl15 rna, Zc3h10 rna, Mob3b rna, Mt4 rna, Bdkrb1 rna, Hmox1 rna, 6030452D12Rik rna, Ubr3 rna, Ikbke rna, Ctnna1 rna, Dcaf7 rna, Kndc1 rna, Camk1g rna, Dcaf5 rna, Hira rna, Ranbp2 rna, Kpnb1 rna, Mink1 rna, BC025446 rna, 1700019G17Rik rna, Ddx17 rna, Taar9 rna, Pgf rna, Mapk8ip2 rna, Rps2 rna, Slc25a4 rna, Chid1 rna, Slc25a1 rna, Pycrl rna, Tmprss3 rna, Gm6460 rna, Draxin rna, Tnxb rna, Fus rna, Rangap1 rna, Stk17b rna, Gtpbp6 rna, Fgfr4 rna, Miox rna, 2310061C15Rik rna, Tnrc6c rna, Nlrc5 rna, Epn1 rna, Dlst rna, Neu1 rna, Asb13 rna, Rere rna, Luc7l2 rna, Srsf1 rna, Ccnc rna, Ebf4 rna, Chd4 rna, Mknk2 rna, Hadh rna, Scarf2 rna, 2310036O22Rik rna, Acsf2 rna, Cxcr4 rna, Ddi2 rna, Mtch2 rna, Zfp692 rna, Ifngr2 rna, March6 rna, Rundc3a rna, Snhg3 rna, Kpna2 rna, Sox15 rna, BC005537 rna, Hdac10 rna, Pcsk7 rna, Npm3 rna, Pfkl rna, Gabarap rna, Serpina10 rna, Ddx51 rna, Sdk2 rna, Csnk1g2 rna, Pi4ka rna, Rnf115 rna, Sumo3 rna, Gnpat rna, Masp2 rna, Tbrg4 rna, Vamp2 rna, Sdf2l1 rna, Alg9 rna, Cth rna, Parvg rna, Tssk5 rna, Sh3rf1 rna, Zranb2 rna, Sec24c rna, Recql5 rna, Psmd6 rna, Parl rna, Rsl24d1 rna, Rnf5 rna, Mdn1 rna, Rab4b rna, Rexo1 rna, Thumpd3 rna, Atp13a2 rna, Pou2af1 rna, Timm23 rna, Chd3 rna, Tmbim6 rna, Ifrd2 rna, Srsf5 rna, Gnas rna, Smg5 rna, Hnrnpab rna, Mal rna, Pex19 rna, Srpr rna, Rnf4 rna, Olfr1163 rna, Traf2 rna, Bap1 rna, Aspa rna, Shisa5 rna, Acaca rna, Ddx50 rna, Olfr684 rna, Rbx1 rna, Coq6 rna, Dtnb rna, Eif4g1 rna, Morc2a rna, Opn5 rna, Anapc2 rna, Lrrc33 rna, Rabggtb rna, Pdia6 rna, Tcf3 rna, Glt8d1 rna, Wdr61 rna, Inhbb rna, Adnp2 rna, Ilf3 rna, Ubp1 rna, Ranbp3 rna, R3hdm1 rna, Mcm7 rna, Xrn2 rna, Hiat1 rna, Mcm4 rna, Pa2g4 rna, P2rx4 rna, Dand5 rna, Slc29a1 rna, Elovl1 rna, Ccna2 rna, Rbm38 rna, Dtymk rna, Appbp2 rna, ORF61 rna, Mef2d rna, Mkrn1 rna, Tkt rna, Ddx49 rna, Dgkz rna, Amy1 rna, Nat10 rna, Ankzf1 rna, Cabin1 rna, Ptp4a2 rna, Lactb2 rna, Pml rna, Imp3 rna, Polr2d rna, Bst2 rna, Emd rna, 2010204K13Rik rna, D4Wsu53e rna, Lrrc71 rna, Rcl1 rna, Arhgap23 rna, Ahcy rna, Bhlhe40 rna, Cyb5r1 rna, Bag3 rna, Ivns1abp rna, Lphn1 rna, Ak2 rna, Spcs3 rna, Tug1 rna, Nedd8 rna, B4galt1 rna, Pitpnm2 rna, 2410001C21Rik rna, Actc1 rna, Rasal1 rna, Rnf123 rna, TDPOZ1 rna, 1300001I01Rik rna, Xrcc6bp1 rna, Rer1 rna, Cyb5b rna, Pcnp rna, Stmn1 rna, Nup62 rna, Gna11 rna, Ncapd2 rna, Dpp7 rna, Vipas39 rna, Arfgap1 rna, Cd72 rna, Mll2 rna, Klhdc2 rna, Mll3 rna, Rmnd1 rna, 2810008D09Rik rna, Wdr77 rna, Slc35c2 rna, Tlk2 rna, Pdcd6 rna, Irf3 rna, Rgl2 rna, Rrnad1 rna, Clk1 rna, BC005624 rna, Zcchc17 rna, Fermt3 rna, Dync1li1 rna, Ing4 rna, Ace rna, Mettl22 rna, Tef rna, Dnaja3 rna, Pafah1b3 rna, Pdcd11 rna, Atp2a1 rna, Sall1 rna, Ctsa rna, Atg4d rna, Rbm6 rna, Slc25a12 rna, Psmb7 rna, Dctn2 rna, Ino80 rna, Chtop rna, Fbxl3 rna, Bmi1 rna, Csnk1d rna, Arl1 rna, Clcn4-2 rna, Tuba3a rna, Oxct1 rna, Trim25 rna, Tbc1d23 rna, Pnp rna, Mbtd1 rna, Trim11 rna, Akt3 rna, Kif1c rna, Prpsap1 rna, Smap2 rna, Larp1 rna, Olfr456 rna, Supt4h1 rna, Spata2 rna, Uhrf1bp1l rna, Sae1 rna). rna immunoprecipitation, B cell, spleen, PMID 23553835